(3R)-hydroxy-(16Z,19Z,22Z,25Z,28Z,31Z)-tetratriacontahexaenoyl-CoA (cpd40756) in ModelSEED biochemistry

formula C55H86N7O18P3S, charge -4; SMILES CC/C=C\C/C=C\C/C=C\C/C=C\C/C=C\C/C=C\CCCCCCCCCCCC[C@@H](O)CC(=O)SCCNC(=O)CCNC(=O)[C@H](O)C(C)(C)COP(=O)([O-])OP(=O)([O-])OC[C@H]1O[C@@H](n2cnc3c(N)ncnc32)[C@H](O)[C@@H]1OP(=O)([O-])[O-]; InChIKey OVNZLBLXWFFQEJ-HLDRNNPKSA-J

Synonyms: (3R,16Z,19Z,22Z,25Z,28Z,31Z)-3-hydroxytetratriacontahexaenoyl-coenzyme A(4-); (R)-3-OH-C34:6(n-3)-CoA(4-); (R)-3-hydroxy-(16Z,19Z,22Z,25Z,28Z,31Z)-tetratriacontahexaenoyl-CoA(4-); (R)-3-hydroxy-(16Z,19Z,22Z,25Z,28Z,31Z)-tetratriacontahexaenoyl-coenzyme A(4-); 3'-phosphonatoadenosine 5'-{3-[(3R)-3-hydroxy-4-({3-[(2-{[(3R,16Z,19Z,22Z,25Z,28Z,31Z)-3-hydroxytetratriaconta-16,19,22,25,28,31-hexaenoyl]sulfanyl}ethyl)amino]-3-oxopropyl}amino)-2,2-dimethyl-4-oxobutyl] diphosphate}; D-3-hydroxy-(16Z,19Z,22Z,25Z,28Z,31Z)-tetratriacontahexaenoyl-CoA(4-)

ChEBI 76505

Formed in:
- NADPH + H+ + 3-oxo-(16Z,19Z,22Z,25Z,28Z,31Z)-tetratriacontahexaenoyl-CoA <=> NADP + (3R)-hydroxy-(16Z,19Z,22Z,25Z,28Z,31Z)-tetratriacontahexaenoyl-CoA (rxn51026)
Consumed in:
- (3R)-hydroxy-(16Z,19Z,22Z,25Z,28Z,31Z)-tetratriacontahexaenoyl-CoA <=> H2O + (2E,16Z,19Z,22Z,25Z,28Z,31Z)-tetratriacontaheptaenoyl-CoA (rxn51027)